BTK: innate immunity interactions
Curated in InnateDB. Organism: Homo sapiens.

BCL6 interacts with BTK (physical association; BTK dna). chromatin immunoprecipitation assay, germinal center B cell, tonsil, PMID 19965633
BTK interacts with IKZF1 (physical association). anti bait coimmunoprecipitation, precursor B cell, PMID 23977012
BTK interacts with TIRAP (physical association). affinity chromatography technology, PMID 12724322; docking, PMID 24840642
BTK physically interacts with ABL1 (physical interaction). protein kinase assay, kidney cell line, PMID 12445832; anti tag coimmunoprecipitation, kidney cell line, PMID 12445832
BTK physically interacts with ABL1 (physical interaction; BTK as enzyme, ABL1 as enzyme target). protein kinase assay, kidney cell line, PMID 12445832; anti tag coimmunoprecipitation, kidney cell line, PMID 12445832
BTK physically interacts with Epor (physical interaction). coimmunoprecipitation, fibroblast, kidney, PMID 15007095
BTK physically interacts with FAS (physical interaction). coimmunoprecipitation, B cell, B-cell acute lymphoblastic leukemia cell, PMID 9880544
BTK physically interacts with IRAK1 (physical interaction). coimmunoprecipitation, kidney cell line, PMID 12724322
BTK physically interacts with Jak2 (physical interaction). coimmunoprecipitation, fibroblast, kidney, PMID 15007095
BTK physically interacts with Lyn (physical interaction). coimmunoprecipitation, fibroblast, kidney, PMID 15007095
BTK physically interacts with PRKCB (physical interaction). gst pull down, T cell, T-lymphocyte cell line, PMID 12679936; pull down, PMID 12679936
MYD88 physically interacts with BTK (physical interaction). anti tag coimmunoprecipitation, kidney cell line, PMID 12724322
Phosphorylation of TIRAP by BTK (phosphorylation; TIRAP as enzyme target, BTK as enzyme). in-gel kinase assay, PMID 16439361
Phosphorylation of BTK by Lyn (phosphorylation; BTK as enzyme target, Lyn as enzyme). protein kinase assay, fibroblast, kidney, PMID 15007095
Phosphorylation of BTK by Jak2 (phosphorylation; BTK as enzyme target, Jak2 as enzyme). protein kinase assay, fibroblast, kidney, PMID 15007095
Phosphorylation of BTK by BTK (phosphorylation; BTK as enzyme, BTK as enzyme target). protein kinase assay, monocyte, peripheral blood, PMID 17932028
Phosphorylation of BTK by ABL1 (phosphorylation; ABL1 as enzyme, BTK as enzyme target). protein kinase assay, kidney cell line, PMID 12445832
STAT3 physically interacts with BTK (physical interaction). coimmunoprecipitation, pre-B cell, pre-B leukemia cell line, PMID 17367410
STAT5A physically interacts with BTK (physical interaction). coimmunoprecipitation, B cell, B-lymphoblastoid cell line, PMID 11413148; enzymatic study, PMID 11413148; pull down, PMID 11413148
TIRAP physically interacts with BTK (physical interaction). coimmunoprecipitation, kidney cell line, PMID 16439361
TLR4 physically interacts with BTK (physical interaction). two hybrid, PMID 12724322
TLR6 physically interacts with BTK (physical interaction). two hybrid, PMID 12724322
TLR8 physically interacts with BTK (physical interaction). two hybrid, PMID 12724322; coimmunoprecipitation, monocyte, peripheral blood, PMID 17932028
TLR9 physically interacts with BTK (physical interaction). two hybrid, PMID 12724322; coimmunoprecipitation, monocyte, peripheral blood, PMID 17932028
WAS physically interacts with BTK (physical interaction). gst pull down, pre-B cell, pre-B leukemia cell line, PMID 10068673; coimmunoprecipitation, kidney cell line, PMID 10068673; protein kinase assay, B cell, Burkitt lymphoma cell line, PMID 10068673; protein kinase assay, basophil, basophilic leukemia cell line, PMID 9742969; anti tag coimmunoprecipitation, basophil, basophilic leukemia cell line, PMID 9742969; gst pull down, platelet, blood, PMID 10590061; pull down, PMID 8892607
WAS physically interacts with BTK (physical interaction; BTK as enzyme, WAS as enzyme target). gst pull down, pre-B cell, pre-B leukemia cell line, PMID 10068673; coimmunoprecipitation, kidney cell line, PMID 10068673; protein kinase assay, B cell, Burkitt lymphoma cell line, PMID 10068673; protein kinase assay, basophil, basophilic leukemia cell line, PMID 9742969; anti tag coimmunoprecipitation, basophil, basophilic leukemia cell line, PMID 9742969; gst pull down, platelet, blood, PMID 10590061; pull down, PMID 8892607